Calvin cycle in Staphylococcus epidermidis (strain ATCC 35984 / DSM 28319 / BCRC 17069 / CCUG 31568 / BM 3577 / RP62A)

Class: Carbohydrate biosynthesis

Member: Transketolase, gene tkt (SERP0912), UniProt Q5HPJ9, EC 2.2.1.1
  D-sedoheptulose 7-phosphate + D-glyceraldehyde 3-phosphate = aldehydo-D-ribose 5-phosphate + D-xylulose 5-phosphate [RHEA:10508]
  Cofactors: Mg(2+), Ca(2+), Mn(2+), Co(2+), thiamine diphosphate
  Evidence for the pathway: curator inference
